# Secobarbital sodium (JAN/USP)
KEGG drug D01310
Also called: Seconal sodium (TN)

## Properties
Formula: C12H17N2O3. Na
Exact mass: 260.1137
Mol weight: 260.26

## Efficacy
Sedative-hypnotic

## Diseases
Insomnia

## Pathways of the targets
Neuroactive ligand-receptor interaction (hsa04080)
GABAergic synapse (hsa04727)

## Class
Neuropsychiatric agent
DG01837  Barbiturate sedative-hypnotics
DG01567  GABA-A receptor agonist

## Classification
Anatomical Therapeutic Chemical (ATC) classification > N NERVOUS SYSTEM > N05 PSYCHOLEPTICS > N05C HYPNOTICS AND SEDATIVES > N05CA Barbiturates, plain > N05CA06 Secobarbital
Drug groups > Neuropsychiatric agent > DG01837  Barbiturate sedative-hypnotics > DG00917  Secobarbital
Drug groups > Neuropsychiatric agent > DG01567  GABA-A receptor agonist > DG00917  Secobarbital
Target-based classification of drugs > Ion channels > Ligand-gated ion channels > GABA (ionotropic) > GABR

## Comment
Barbiturates
ATC code: N05CA06
Chemical structure group: DG00917

## Cross-references
CAS: 309-43-3
PubChem: 7848373
ChEBI: 32124
LigandBox: D01310
J-GLOBAL: J5.656A
